A KEGG ortholog group

[Functional classification]
- KEGG Orthology (KO) > Brite Hierarchies > Protein families: signaling and cellular processes > Cilium and associated proteins
- Cilium and associated proteins > Motile cilia and associated proteins > Sperm associated proteins

This ortholog is outer dense fiber protein 4.
KEGG ortholog K25637
Symbol: ODF4

[Genes in model organisms]
- Homo sapiens (human): ODF4
- Mus musculus (house mouse): Odf4
- Rattus norvegicus (rat): Odf4

[References]
- Kitamura K et al. Molecular cloning and characterization of the human orthologue of the oppo 1 gene encoding a sperm tail protein. Mol Hum Reprod 9:237-43 (2003) PMID:12728016
